Testosterone signaling pathways
Testosterone signaling and the regulation of spermatogenesis. William H Walker. Spermatogenesis. 2011 Apr-Jun;1(2):116-120. PMC3271653, Figure 1

Testosterone signaling pathways. (1) The classical testosterone signaling pathway. Testosterone diffuses through the plasma membrane and binds with the AR. The AR undergoes an alteration in conformation allowing it to be released from heat shock proteins in the cytoplasm. AR then is able to translocate to the nucleus where it binds to specific DNA sequences called androgen response elements (AREs). AR binding to an ARE allows the recruitment of co-activator and co-repressor proteins that alter the expression of genes to alter cellular function. (2) The non-classical kinase activation pathway: testosterone interacts with the classical AR that then is able to recruit and activate Src, which causes the activation of the EGF receptor via an intracellular pathway. The EGF receptor then activates the MAP kinase cascade most likely through Ras resulting in the sequential activation of RAF and MEK and then ERK that activates p90Rsk-kinase, which is known to phosphorylate CREB on serine 133. As a result, CREB-regulated genes such as lactate dehydrogenase A (LDH-A) and early growth response 1 (Egr1) and CREB can be induced by testosterone. (3) The non-classical Ca2+ influx pathway: Testosterone interacts with a receptor in the plasma membrane that has characteristics of a Gq coupled G-protein coupled receptor (GPCR). Phospholipase C (PLC) is activated to cleave PIP2 into IP3 and DAG. Lower concentrations of PIP2 inhibit K+ATP channels causing membrane depolarization and Ca2+ entry via L-type Ca2+ channels.

Automatic matches of the figure's words to Homo sapiens gene names (unchecked): EGFR, SRC, AR
